protoaustinoid B (cpd39085) in ModelSEED biochemistry

formula C26H36O5, charge 0; SMILES C=C1[C@@]2(C)C[C@H]3[C@]4(C)CCC(=O)C(C)(C)[C@H]4CC[C@]3(C)[C@]1(C(=O)OC)C(=O)[C@H](C)C2=O; InChIKey GHUUUTISLYNCMY-SGMCZAPESA-N

ChEBI 156380

Formed in:
- Sulfur-Acceptors + protoaustinoid A <=> 2 H+ + Donor-H2 + protoaustinoid B (rxn55806)
Consumed in:
- O2 + 3 H+ + Donor-H2 + protoaustinoid B <=> H2O + Sulfur-Acceptors + preaustinoid A (rxn55807)